Kinetic measurements of one enzymatic reaction
Escherichia coli: pyruvate dehydrogenase (acetyl-transferring) (EC 1.2.4.1), aceE (P0AFG8). Source: Inhibition of the Escherichia coli pyruvate dehydrogenase complex E1 subunit and its tyrosine 177 variants by thiamin 2-thiazolone and thiamin 2-thiothiazolone diphosphates. Evidence for reversible tight-binding inhibition (PMID 11583990).
  - forward direction; concentration(PDHc E1) 2.5e-07 M, Kd(Thiamine 2-thiazolone diphosphate) 1.17e-07 ± 1.2e-08 M
  - forward direction; Kd(Thiamine 2-thiazolone diphosphate) 1.62e-07 ± 8.2e-08 M, concentration(PDHc E1) 2.5e-07 M
  - forward direction; concentration(PDHc E1) 2.5e-07 M, Kd(Thiamine 2-thiazolone diphosphate) 1.43e-07 ± 5.3e-08 M

Reaction: Thiamine 2-thiazolone diphosphate + PDHc E1 <-> Enzyme-inhibitor complex (SABIO-RK)